Organism: Homo sapiens

Steps in order:

Reaction 1: PAXIP1 binds PAGR1
PAXIP1 (also known as Pax2 transactivation domain interaction protein or PTIP) forms a complex with PAGR1 (also known as PTIP-associated protein or PA1). Formation of the PAXIP1:PAGR1 complex has been shown between endogenous proteins in human embryonic kidney cell line HEK293T (Gong et al. 2009) and between endogenous proteins in mouse embryonic fibroblasts (MEFs) and mouse primary B cells (Starnes et al. 2015).
Reaction: PAGR1 + PAXIP1 -> PAXIP1:PAGR1
Compartment: nucleoplasm
Where:
  PAXIP1:PAGR1 = complex of PAGR1, PAXIP1
References, PMID: 19124460, 26744420
Next: step 3, step 2

Reaction 2: PAXIP1:PAGR1 complex, NCOA6 and KDM6A bind MLL4 complex
The MLL4 complex (KMT2D:WRAD, where the WRAD subcomplex consists of ASH2L, DPY30, RBBP5, and WDR5) associates with several accessory proteins that act as transcriptional cofactors: the complex of PAXIP1 (also known as PTIP) and PAGR1 (also known as PA1), NCOA6 (also known as ASC-2), and KDM6A (also known as UTX) proteins. The existence of the complex of MLL4, PAXIP1, PAGR1, NCOA6 and KDM6A, named MLL4-ASCOM, was established by co-immunoprecipitation of endogenous proteins from mouse and human cells and by functional studies (Cho et al. 2007; Patel et al. 2007; van Nuland et al. 2013; reviewed in Liu and Li 2022). The complex of PAXIP1 and PAGR1 enables the recruitment of the MLL4 complex to PAX2 target genes (Patel et al. 2007). While the complex of PAXIP1 and PAGR1 seems to be an obligatory constituent of the MLL4 complex, not every complex of PAXIP1, PAGR1 and MLL4 contains NCOA6 and KDM6A (van Nuland et al. 2013).
Reaction: KDM6A + PAXIP1:PAGR1 + MLL4 complex + NCOA6 -> MLL4-ASCOM
Compartment: nucleoplasm
Where:
  MLL4 complex = complex of KMT2D, WRAD complex
  WRAD complex = complex of ASH2L, RBBP5, DPY30, WDR5
  MLL4-ASCOM = complex of KDM6A, MLL4 complex, PAXIP1:PAGR1, NCOA6
References, PMID: 17500065, 17925232, 23508102, 35754824
Follows, from another pathway: Formation of the MLL4 complex
Leads on, in another pathway, to: MLL4-ASCOM,(MLL3-ASCOM) complex is recruited to ligand- and coactivator-bound PPARG:RXRA heterodimer

Reaction 3: PAXIP1:PAGR1 complex, NCOA6 and KDM6A bind MLL3 complex
The MLL3 complex (KMT2C:WRAD, where the WRAD subcomplex consists of ASH2L, DPY30, RBBP5, and WDR5) associates with several accessory proteins that act as transcriptional cofactors: the complex of PAXIP1 (also known as PTIP) and PAGR1 (also known as PA1), NCOA6 (also known as ASC-2), and KDM6A (also known as UTX) proteins. The existence of the complex of MLL3, PAXIP1, PAGR1, NCOA6 and KDM6A, named MLL3-ASCOM, was established by co-immunoprecipitation of endogenous proteins from mouse and human cells and by functional studies (Cho et al. 2007; Patel et al. 2007; van Nuland et al. 2013; reviewed in Liu and Li 2022). While the complex of PAXIP1 and PAGR1 seems to be an obligatory constituent of the MLL3 complex, not every complex of PAXIP1, PAGR1 and MLL3 contains NCOA6 and KDM6A (van Nuland et al. 2013).
Reaction: KDM6A + PAXIP1:PAGR1 + MLL3 complex + NCOA6 -> MLL3-ASCOM
Compartment: nucleoplasm
Where:
  MLL3 complex = complex of KMT2C, WRAD complex
  MLL3-ASCOM = complex of KDM6A, PAXIP1:PAGR1, MLL3 complex, NCOA6
References, PMID: 17500065, 17925232, 23508102, 35754824
Follows, from another pathway: Formation of the MLL3 complex
Leads on, in another pathway, to: MLL4-ASCOM,(MLL3-ASCOM) complex is recruited to ligand- and coactivator-bound PPARG:RXRA heterodimer

Participating genes (sub-pathways included) (103): ABL1, ACSL1, ACSS3, ADIPOQ, AGPAT2, AJUBA, ANGPTL4, ASH2L, CCNC, CD36, CDK5, CDK8, CEBPA, CIDEC, CREBBP, DGAT2, DPY30, ELOVL5, EP300, FABP4, GPAM, GPS2, H2AB1, H2AC14, H2AC18, H2AC20, H2AC4, H2AC6, H2AC7, H2AJ, H2AX, H2AZ2, H2BC1, H2BC11, H2BC12, H2BC12L, H2BC13, H2BC14, H2BC15, H2BC17, H2BC21, H2BC26, H2BC3, H2BC4, H2BC5, H2BC9, H3-3A, H3C1, H3C15, H4C1, HDAC3, KDM6A, KMT2C, KMT2D, LIPE, LPIN1, LPL, MED1, MED10, MED12, MED13, MED14, MED16, MED17, MED20, MED23, MED24, MED27, MED30, MED31, MED4, MED6, MED7, MGLL, NCOA1, NCOA2, NCOA3, NCOA6, NCOR1, NCOR2, NR5A2, PAGR1, PAXIP1, PDK4, PEX11A, PHLDA1, PLIN1, PLIN2, PLIN4, PNPLA2, PPARG, PPARGC1A, PPARGC1B, RB1, RBBP5, RXRA, SCD, SCD5, SIRT1, TBL1X, TBL1XR1, THRSP, WDR5

Name of the pathway: Epigenetic regulation of gene expression by MLL3 and MLL4 complexes
Reactome R-HSA-9818564

Parent pathway: Epigenetic regulation by WDR5-containing histone modifying complexes
Child pathways:
- Epigenetic regulation of adipogenesis genes by MLL3 and MLL4 complexes

The KMT2C (MLL3) complex, together with the related KMT2D (MLL4) complex, is most similar to Drosophila Trr (Trithorax-related) and mediates histone H3 lysine-4 (H3K4 - lysine 5 in nascent histone H3) monomethylation, with the establishment of the H3K4me1 epigenetic marks, at transcription enhancers throughout the human genome (For review, please refer to Hu et al. 2013, Piunti and Shilatifard 2016, Klonou et al. 2021).
The MLL3 and MLL4 complexes monomethylate H3K4 at transcription enhancers throughout the human genome, with estimates ranging from approximately 12,000 to over 20,000 sites, depending on the cell type and developmental stage. Full activation of gene expression through MLL3 and MLL4 complex target enhancers appears to require simultaneous monomethylation of H3K4 by MLL3 and/or MLL4 complexes, and acetylation of H3K27 by the histone acetyltransferase p300/CBP, recruited to enhancers through direct interactions with the MLL3 and MLL4 complexes (Wang et al. 2017). KDM6A (also known as UTX), a lysine demethylase that acts as an accessory subunit of MLL3 and MLL4 complexes, facilitates H3K27 acetylation by removing inhibitory methyl groups from H3K27, deposited by the Polycomb repressor PRC2 complex (reviewed in Fagan and Dingwall 2019).
KMT2C (also known as MLL3), the catalytic subunit of the MLL3 complex, contains two closely related plant homeodomain (PHD) zinc finger clusters, with 6-7 zinc fingers, in the N-terminal region, and a single PHD zinc finger near the C-terminus, which are involved in protein-protein interactions. The HMG domain in KMT2C enables DNA binding, while the SET domain provides catalytic activity. KMT2C possesses multiple nuclear receptor (NR) interaction motifs (LLXXL or LXXLL), which are important for recruitment of the MLL3 complex to NR-regulated enhancers (reviewed in Fagan and Dingwall 2019).
While H3K4 monomethylation by MLL3 and MLL4 complexes may not be essential for expression of developmental genes, it is likely important for fine tuning of transcription levels and timing, both during normal development and in cancer. Although a broad dispersion of cancer mutations in the coding regions of the KMT2C and KMT2D genes, as well as the presence of many truncating mutations, imply a tumor suppressor role, activating mutations in the SET domains have also been reported, suggesting that a tumor suppressive vs. oncogenic role is context-dependent (reviewed in Fagan and Dingwall 2019).
KMT2C is frequently mutated in cancer. KMT2C may be important for driving hormone-stimulated proliferation of breast cancer cells that are ESR1-positive and ERBB2-negative. In mice, simultaneous overexpression of Pik3ca and inactivation of the Kmt2c blocks differentiation of the mammary gland and leads to increased stem cell self-renewal through HIF pathway activation (reviewed in Fagan and Dingwall 2019).
Non-small cell lung cancer (NSCLC) is characterized by frequent co-occurrence of mutations in KMT2C and KMT2D (also known as MLL4, the catalytic subunit of the MLL4 complex) (reviewed in Fagan and Dingwall 2019).
DNA damage-induced transcription of TP53 target genes requires both KMT2C and KMT2D. KMT2C is also implicated in TP53-dependent DNA double strand break repair in a transcription-independent manner. KMT2C and KMT2D contribute to maintenance of epithelial cell states by negatively regulating the epithelial-to-mesenchymal transition. KMT2C mutations in lung and breast cancer are frequently found in the first PHD that is involved in the interaction with the BAP1 histone deubiquitinating complex, linked to Polycomb repressor complex-dependent gene silencing (reviewed in Fagan and Dingwall 2019).
Heterozygous germline LOF mutations in KTM2C are associated with Kleefstra syndrome-2 and autism spectrum disorder (reviewed in Fagan and Dingwall 2019).
In mouse, Kmt2c and Kmt2d are implicated in enhancer priming and de novo enhancer activation during embryonic development. This function is not essential for the maintenance of cell identity and self-renewal of embryonic stem cells (ESCs) and somatic cells but is necessary for ESC reprogramming during differentiation and for production of induced pluripotent stem cells (iPSCs) (reviewed in Fagan and Dingwall 2019).
Knockout of KMT2D, the catalytic subunit of the MLL4 complex, in human colon carcinoma cell line HCT116, which already harbors inactivating mutations in both alleles of KMT2C (the catalytic subunit of the MLL3 complex), leads to significant global reduction of H3K4 monomethylation (Hu et al. 2013). Knockout studies of KMT2C and KMT2D in HCT116 cells and mouse embryonic fibroblasts (MEFs) implicate at least partially redundant roles of MLL3 and MLL4 complexes in H3K4 monomethylation (Hu et al. 2013). Genome-wide ChIP-seq analysis in both HCT116 cells and MEFs showed that ~80% of the MLL4 peaks are enriched at intergenic and intragenic regions, while only ~20% of the peaks map to transcription start sites (TSS) (Hu et al. 2013). MLL4 binding sites at SAE1 and AP3B1 gene loci in HCT116 cells, and at Nanog and Lefty1 loci in MEFs, are co-occupied by enhancer region markers H3K4me1, EP300, and acetylated H3K27 (Hu et al. 2013). Many of the genes associated with MLL3/MLL4-bound enhancers in HCT116 cells are implicated in intracellular signaling, while genes associated with MLL3/MLL4-independent enhancers tend to be implicated in regulation of gene expression (Hu et al. 2013).
HOXA9, encoded by a target gene of KMT2A (MLL1) and KMT2B (MLL2) complexes, may function as a pioneer factor at de novo enhancers in acute myeloid leukemia (AML) and recruit CEBPA and the MLL3 and MLL4 complexes to enhancers of leukemogenesis-promoting genes (Sun et al. 2018).
KMT2D is frequently mutated in cancer (reviewed in Dhar and Lee 2021) and is one of the most frequently mutated genes in non-Hodgkin lymphoma, such as follicular lymphoma and diffuse large B cell lymphoma, where loss-of-function (LOF) of KMT2D appears to be an early event that cooperates with the over-expression of the BCL2 oncogene. Knockout of Kmt2d in mouse B cell progenitors impairs their differentiation and promotes lymphoma development. KMT2D LOF in lymphoma is associated with reduced H3K4me1 mark at enhancers of multiple tumor suppressor genes (reviewed in Fagan and Dingwall 2019).
KMT2D chromatin enrichment sites significantly overlap with TP53 binding sites. Aberrant transcription associated with TP53 mutations in colon carcinoma is dependent on KMT2D-mediated H3K4 monomethylation. KMT2D can be inactivated through phosphorylation by SGK1, a PI3K effector kinase closely related to AKT1. SGK1 is the estrogen-inducible kinase, whose transcription is collaboratively activated by ESR1 and KMT2D. SGK1-mediated phosphorylation on KMT2D on serine S1331 near the second PHD results in downregulation of H3K4 monomethylation at ESR1-target genes, thus constituting a negative feedback loop (reviewed in Fagan and Dingwall 2019).
Heterozygous germline LOF mutations in KMT2D are associated with Kabuki syndrome. Kabuki syndrome patients have a modestly increased predisposition to cancer, in particular lymphoma, Wilms tumor, hepatoblastoma, synovial sarcoma and neuroblastoma. Mice with brain-specific knockout of Kmt2d (Mll4) develop medulloblastoma that shows hyperactivation of Ras and Notch signaling (reviewed in Fagan and Dingwall 2019).
Based on mouse studies, MLL3 and MLL4 complexes play an important role in adipogenesis and myogenesis. Kmt2c KO mice die around birth with no obvious morphological abnormalities in embryonic development, while Kmt2d KO mice show early embryonic lethality around E9.5 (Lee et al. 2013). Pups with Kmt2d KO in precursors of brown preadipocytes and skeletal myocytes are obtained at the expected Mendelian ratio but display marked reduction in back muscles and die immediately after birth due to breathing malfunction, also showing a decrease in brown adipose tissue mass (Lee et al. 2013). In cultured mouse brown preadipocytes, KO of Kmt2d leads to a moderate differentiation defect along with a transient up-regulation of Kmt2c expression, whereas KO of Kmt2c has no effect on adipogenesis, suggesting a more prominent role of KMT2D in development and a partial compensation of KMT2D loss by KMT2C (Lee et al. 2013). KO of Kmt2d 3T3-L1 mouse white preadipocytes inhibits adipogenesis, and Kmt2c and Kmt2d are also required for adipogenesis in mouse embryonic fibroblasts (Lee et al. 2013). By ChIP-seq, the average length of Kmt2d binding regions is between 350 and 400 bp, and the binding regions change dramatically from the preadipocytes stage to the onset of adipogenesis, but are then Kmt2d-binding regions were largely non-overlapping between brown adipocytes and skeletal myocytes (Lee et al. 2013).
References, PMID: 31128216, 24368734, 34194626, 28732206, 24126056, 30270123, 34440566, 24081332, 27257261